alpha-pinene (part 21 of 25)
Homo sapiens, Comparative Toxicogenomics Database, MeSH C005451

- [Acrolein co-treated with methacrylaldehyde co-treated with alpha-pinene co-treated with Ozone] results in decreased expression of SSR1 mRNA (PMID 32699268)
- [Air Pollutants results in increased abundance of [Acrolein co-treated with methacrylaldehyde co-treated with alpha-pinene co-treated with Ozone]] which results in decreased expression of SSR1 mRNA (PMID 32699268)
- [Acrolein co-treated with methacrylaldehyde co-treated with alpha-pinene co-treated with Ozone] results in increased oxidation of SSR2 mRNA (PMID 32699268)
- [Air Pollutants results in increased abundance of [Acrolein co-treated with methacrylaldehyde co-treated with alpha-pinene co-treated with Ozone]] which results in increased oxidation of SSR2 mRNA (PMID 32699268)
- [Acrolein co-treated with methacrylaldehyde co-treated with alpha-pinene co-treated with Ozone] results in increased oxidation of ST13 mRNA (PMID 32699268)
- [Air Pollutants results in increased abundance of [Acrolein co-treated with methacrylaldehyde co-treated with alpha-pinene co-treated with Ozone]] which results in increased oxidation of ST13 mRNA (PMID 32699268)
- [Acrolein co-treated with methacrylaldehyde co-treated with alpha-pinene co-treated with Ozone] results in increased expression of ST3GAL3 mRNA (PMID 32699268)
- [Air Pollutants results in increased abundance of [Acrolein co-treated with methacrylaldehyde co-treated with alpha-pinene co-treated with Ozone]] which results in increased expression of ST3GAL3 mRNA (PMID 32699268)
- [Acrolein co-treated with methacrylaldehyde co-treated with alpha-pinene co-treated with Ozone] results in decreased expression of ST3GAL5 mRNA (PMID 32699268)
- [Air Pollutants results in increased abundance of [Acrolein co-treated with methacrylaldehyde co-treated with alpha-pinene co-treated with Ozone]] which results in decreased expression of ST3GAL5 mRNA (PMID 32699268)
- [Acrolein co-treated with methacrylaldehyde co-treated with alpha-pinene co-treated with Ozone] results in increased expression of ST6GALNAC1 mRNA (PMID 32699268)
- [Air Pollutants results in increased abundance of [Acrolein co-treated with methacrylaldehyde co-treated with alpha-pinene co-treated with Ozone]] which results in increased expression of ST6GALNAC1 mRNA (PMID 32699268)
- [Acrolein co-treated with methacrylaldehyde co-treated with alpha-pinene co-treated with Ozone] results in increased expression of ST7 mRNA (PMID 32699268)
- [Air Pollutants results in increased abundance of [Acrolein co-treated with methacrylaldehyde co-treated with alpha-pinene co-treated with Ozone]] which results in increased expression of ST7 mRNA (PMID 32699268)
- [Acrolein co-treated with methacrylaldehyde co-treated with alpha-pinene co-treated with Ozone] results in increased expression of ST7L mRNA (PMID 32699268)
- [Air Pollutants results in increased abundance of [Acrolein co-treated with methacrylaldehyde co-treated with alpha-pinene co-treated with Ozone]] which results in increased expression of ST7L mRNA (PMID 32699268)
- [Acrolein co-treated with methacrylaldehyde co-treated with alpha-pinene co-treated with Ozone] results in decreased expression of and results in increased oxidation of STAG2 mRNA (PMID 32699268)
- [Air Pollutants results in increased abundance of [Acrolein co-treated with methacrylaldehyde co-treated with alpha-pinene co-treated with Ozone]] which results in decreased expression of and results in increased oxidation of STAG2 mRNA (PMID 32699268)
- [Acrolein co-treated with methacrylaldehyde co-treated with alpha-pinene co-treated with Ozone] results in decreased expression of STAT1 mRNA (PMID 32699268)
- [Air Pollutants results in increased abundance of [Acrolein co-treated with methacrylaldehyde co-treated with alpha-pinene co-treated with Ozone]] which results in decreased expression of STAT1 mRNA (PMID 32699268)
- [Acrolein co-treated with methacrylaldehyde co-treated with alpha-pinene co-treated with Ozone] results in increased oxidation of STAT6 mRNA (PMID 32699268)
- [Air Pollutants results in increased abundance of [Acrolein co-treated with methacrylaldehyde co-treated with alpha-pinene co-treated with Ozone]] which results in increased oxidation of STAT6 mRNA (PMID 32699268)
- [Acrolein co-treated with methacrylaldehyde co-treated with alpha-pinene co-treated with Ozone] results in decreased expression of STAU2 mRNA (PMID 32699268)
- [Air Pollutants results in increased abundance of [Acrolein co-treated with methacrylaldehyde co-treated with alpha-pinene co-treated with Ozone]] which results in decreased expression of STAU2 mRNA (PMID 32699268)
- [Acrolein co-treated with methacrylaldehyde co-treated with alpha-pinene co-treated with Ozone] results in increased oxidation of STIM1 mRNA (PMID 32699268)
- [Air Pollutants results in increased abundance of [Acrolein co-treated with methacrylaldehyde co-treated with alpha-pinene co-treated with Ozone]] which results in increased oxidation of STIM1 mRNA (PMID 32699268)
- [Acrolein co-treated with methacrylaldehyde co-treated with alpha-pinene co-treated with Ozone] results in increased oxidation of STK11IP mRNA (PMID 32699268)
- [Air Pollutants results in increased abundance of [Acrolein co-treated with methacrylaldehyde co-treated with alpha-pinene co-treated with Ozone]] which results in increased oxidation of STK11IP mRNA (PMID 32699268)
- [Acrolein co-treated with methacrylaldehyde co-treated with alpha-pinene co-treated with Ozone] results in increased oxidation of STK16 mRNA (PMID 32699268)
- [Air Pollutants results in increased abundance of [Acrolein co-treated with methacrylaldehyde co-treated with alpha-pinene co-treated with Ozone]] which results in increased oxidation of STK16 mRNA (PMID 32699268)
- [Acrolein co-treated with methacrylaldehyde co-treated with alpha-pinene co-treated with Ozone] results in increased expression of STK33 mRNA (PMID 32699268)
- [Air Pollutants results in increased abundance of [Acrolein co-treated with methacrylaldehyde co-treated with alpha-pinene co-treated with Ozone]] which results in increased expression of STK33 mRNA (PMID 32699268)
- [Acrolein co-treated with methacrylaldehyde co-treated with alpha-pinene co-treated with Ozone] results in increased expression of and results in increased oxidation of STRADA mRNA (PMID 32699268)
- [Air Pollutants results in increased abundance of [Acrolein co-treated with methacrylaldehyde co-treated with alpha-pinene co-treated with Ozone]] which results in increased expression of and results in increased oxidation of STRADA mRNA (PMID 32699268)
- [Acrolein co-treated with methacrylaldehyde co-treated with alpha-pinene co-treated with Ozone] results in increased expression of STX16 mRNA (PMID 32699268)
- [Air Pollutants results in increased abundance of [Acrolein co-treated with methacrylaldehyde co-treated with alpha-pinene co-treated with Ozone]] which results in increased expression of STX16 mRNA (PMID 32699268)
- [Acrolein co-treated with methacrylaldehyde co-treated with alpha-pinene co-treated with Ozone] results in increased expression of STX1A mRNA (PMID 32699268)
- [Air Pollutants results in increased abundance of [Acrolein co-treated with methacrylaldehyde co-treated with alpha-pinene co-treated with Ozone]] which results in increased expression of STX1A mRNA (PMID 32699268)
- [Acrolein co-treated with methacrylaldehyde co-treated with alpha-pinene co-treated with Ozone] results in increased oxidation of STXBP2 mRNA (PMID 32699268)
- [Air Pollutants results in increased abundance of [Acrolein co-treated with methacrylaldehyde co-treated with alpha-pinene co-treated with Ozone]] which results in increased oxidation of STXBP2 mRNA (PMID 32699268)
- [Acrolein co-treated with methacrylaldehyde co-treated with alpha-pinene co-treated with Ozone] results in increased oxidation of SUCLA2 mRNA (PMID 32699268)
- [Air Pollutants results in increased abundance of [Acrolein co-treated with methacrylaldehyde co-treated with alpha-pinene co-treated with Ozone]] which results in increased oxidation of SUCLA2 mRNA (PMID 32699268)
- [Acrolein co-treated with methacrylaldehyde co-treated with alpha-pinene co-treated with Ozone] results in increased oxidation of SUCLG2 mRNA (PMID 32699268)
- [Air Pollutants results in increased abundance of [Acrolein co-treated with methacrylaldehyde co-treated with alpha-pinene co-treated with Ozone]] which results in increased oxidation of SUCLG2 mRNA (PMID 32699268)
- [Acrolein co-treated with methacrylaldehyde co-treated with alpha-pinene co-treated with Ozone] results in increased expression of SUGP2 mRNA (PMID 32699268)
- [Air Pollutants results in increased abundance of [Acrolein co-treated with methacrylaldehyde co-treated with alpha-pinene co-treated with Ozone]] which results in increased expression of SUGP2 mRNA (PMID 32699268)
- [Acrolein co-treated with methacrylaldehyde co-treated with alpha-pinene co-treated with Ozone] results in increased oxidation of SUMO1 mRNA (PMID 32699268)
- [Air Pollutants results in increased abundance of [Acrolein co-treated with methacrylaldehyde co-treated with alpha-pinene co-treated with Ozone]] which results in increased oxidation of SUMO1 mRNA (PMID 32699268)
- [Acrolein co-treated with methacrylaldehyde co-treated with alpha-pinene co-treated with Ozone] results in decreased expression of SUN1 mRNA (PMID 32699268)
- [Air Pollutants results in increased abundance of [Acrolein co-treated with methacrylaldehyde co-treated with alpha-pinene co-treated with Ozone]] which results in decreased expression of SUN1 mRNA (PMID 32699268)
- [Acrolein co-treated with methacrylaldehyde co-treated with alpha-pinene co-treated with Ozone] results in increased expression of SUPT20H mRNA (PMID 32699268)
- [Air Pollutants results in increased abundance of [Acrolein co-treated with methacrylaldehyde co-treated with alpha-pinene co-treated with Ozone]] which results in increased expression of SUPT20H mRNA (PMID 32699268)
- [Acrolein co-treated with methacrylaldehyde co-treated with alpha-pinene co-treated with Ozone] results in decreased expression of SVEP1 mRNA (PMID 32699268)
- [Air Pollutants results in increased abundance of [Acrolein co-treated with methacrylaldehyde co-treated with alpha-pinene co-treated with Ozone]] which results in decreased expression of SVEP1 mRNA (PMID 32699268)
- [Acrolein co-treated with methacrylaldehyde co-treated with alpha-pinene co-treated with Ozone] results in increased oxidation of SVIL mRNA (PMID 32699268)
- [Air Pollutants results in increased abundance of [Acrolein co-treated with methacrylaldehyde co-treated with alpha-pinene co-treated with Ozone]] which results in increased oxidation of SVIL mRNA (PMID 32699268)
- [Acrolein co-treated with methacrylaldehyde co-treated with alpha-pinene co-treated with Ozone] results in increased oxidation of SWAP70 mRNA (PMID 32699268)
- [Air Pollutants results in increased abundance of [Acrolein co-treated with methacrylaldehyde co-treated with alpha-pinene co-treated with Ozone]] which results in increased oxidation of SWAP70 mRNA (PMID 32699268)
- [Acrolein co-treated with methacrylaldehyde co-treated with alpha-pinene co-treated with Ozone] results in increased expression of SWT1 mRNA (PMID 32699268)
- [Air Pollutants results in increased abundance of [Acrolein co-treated with methacrylaldehyde co-treated with alpha-pinene co-treated with Ozone]] which results in increased expression of SWT1 mRNA (PMID 32699268)
- [Acrolein co-treated with methacrylaldehyde co-treated with alpha-pinene co-treated with Ozone] results in decreased expression of SYNE2 mRNA (PMID 32699268)
- [Air Pollutants results in increased abundance of [Acrolein co-treated with methacrylaldehyde co-treated with alpha-pinene co-treated with Ozone]] which results in decreased expression of SYNE2 mRNA (PMID 32699268)
- [Acrolein co-treated with methacrylaldehyde co-treated with alpha-pinene co-treated with Ozone] results in increased oxidation of SYNM mRNA (PMID 32699268)
- [Air Pollutants results in increased abundance of [Acrolein co-treated with methacrylaldehyde co-treated with alpha-pinene co-treated with Ozone]] which results in increased oxidation of SYNM mRNA (PMID 32699268)
- [Acrolein co-treated with methacrylaldehyde co-treated with alpha-pinene co-treated with Ozone] results in increased oxidation of SYS1 mRNA (PMID 32699268)
- [Air Pollutants results in increased abundance of [Acrolein co-treated with methacrylaldehyde co-treated with alpha-pinene co-treated with Ozone]] which results in increased oxidation of SYS1 mRNA (PMID 32699268)
- [Acrolein co-treated with methacrylaldehyde co-treated with alpha-pinene co-treated with Ozone] results in increased oxidation of SYT12 mRNA (PMID 32699268)
- [Air Pollutants results in increased abundance of [Acrolein co-treated with methacrylaldehyde co-treated with alpha-pinene co-treated with Ozone]] which results in increased oxidation of SYT12 mRNA (PMID 32699268)
- [Acrolein co-treated with methacrylaldehyde co-treated with alpha-pinene co-treated with Ozone] results in decreased expression of SYTL4 mRNA (PMID 32699268)
- [Air Pollutants results in increased abundance of [Acrolein co-treated with methacrylaldehyde co-treated with alpha-pinene co-treated with Ozone]] which results in decreased expression of SYTL4 mRNA (PMID 32699268)
- [Acrolein co-treated with methacrylaldehyde co-treated with alpha-pinene co-treated with Ozone] results in increased expression of TACC2 mRNA (PMID 32699268)
- [Air Pollutants results in increased abundance of [Acrolein co-treated with methacrylaldehyde co-treated with alpha-pinene co-treated with Ozone]] which results in increased expression of TACC2 mRNA (PMID 32699268)
- [Acrolein co-treated with methacrylaldehyde co-treated with alpha-pinene co-treated with Ozone] results in increased oxidation of TACC3 mRNA (PMID 32699268)
- [Air Pollutants results in increased abundance of [Acrolein co-treated with methacrylaldehyde co-treated with alpha-pinene co-treated with Ozone]] which results in increased oxidation of TACC3 mRNA (PMID 32699268)
- [Acrolein co-treated with methacrylaldehyde co-treated with alpha-pinene co-treated with Ozone] results in increased oxidation of TADA2A mRNA (PMID 32699268)
- [Air Pollutants results in increased abundance of [Acrolein co-treated with methacrylaldehyde co-treated with alpha-pinene co-treated with Ozone]] which results in increased oxidation of TADA2A mRNA (PMID 32699268)
- [Acrolein co-treated with methacrylaldehyde co-treated with alpha-pinene co-treated with Ozone] results in decreased expression of and results in increased oxidation of TADA3 mRNA (PMID 32699268)
- [Air Pollutants results in increased abundance of [Acrolein co-treated with methacrylaldehyde co-treated with alpha-pinene co-treated with Ozone]] which results in decreased expression of and results in increased oxidation of TADA3 mRNA (PMID 32699268)
- [Acrolein co-treated with methacrylaldehyde co-treated with alpha-pinene co-treated with Ozone] results in decreased expression of TAF1 mRNA (PMID 32699268)
- [Air Pollutants results in increased abundance of [Acrolein co-treated with methacrylaldehyde co-treated with alpha-pinene co-treated with Ozone]] which results in decreased expression of TAF1 mRNA (PMID 32699268)
- [Acrolein co-treated with methacrylaldehyde co-treated with alpha-pinene co-treated with Ozone] results in increased expression of TAF6 mRNA (PMID 32699268)
- [Air Pollutants results in increased abundance of [Acrolein co-treated with methacrylaldehyde co-treated with alpha-pinene co-treated with Ozone]] which results in increased expression of TAF6 mRNA (PMID 32699268)
- [Acrolein co-treated with methacrylaldehyde co-treated with alpha-pinene co-treated with Ozone] results in increased oxidation of TAGLN mRNA (PMID 32699268)
- [Air Pollutants results in increased abundance of [Acrolein co-treated with methacrylaldehyde co-treated with alpha-pinene co-treated with Ozone]] which results in increased oxidation of TAGLN mRNA (PMID 32699268)
- [Acrolein co-treated with methacrylaldehyde co-treated with alpha-pinene co-treated with Ozone] results in decreased expression of TAOK2 mRNA (PMID 32699268)
- [Air Pollutants results in increased abundance of [Acrolein co-treated with methacrylaldehyde co-treated with alpha-pinene co-treated with Ozone]] which results in decreased expression of TAOK2 mRNA (PMID 32699268)
- [Acrolein co-treated with methacrylaldehyde co-treated with alpha-pinene co-treated with Ozone] results in increased oxidation of TAP1 mRNA (PMID 32699268)
- [Air Pollutants results in increased abundance of [Acrolein co-treated with methacrylaldehyde co-treated with alpha-pinene co-treated with Ozone]] which results in increased oxidation of TAP1 mRNA (PMID 32699268)
- [Acrolein co-treated with methacrylaldehyde co-treated with alpha-pinene co-treated with Ozone] results in increased expression of TARDBP mRNA (PMID 32699268)
- [Air Pollutants results in increased abundance of [Acrolein co-treated with methacrylaldehyde co-treated with alpha-pinene co-treated with Ozone]] which results in increased expression of TARDBP mRNA (PMID 32699268)
- [Acrolein co-treated with methacrylaldehyde co-treated with alpha-pinene co-treated with Ozone] results in increased oxidation of TARS1 mRNA (PMID 32699268)
- [Air Pollutants results in increased abundance of [Acrolein co-treated with methacrylaldehyde co-treated with alpha-pinene co-treated with Ozone]] which results in increased oxidation of TARS1 mRNA (PMID 32699268)
- [Acrolein co-treated with methacrylaldehyde co-treated with alpha-pinene co-treated with Ozone] results in increased oxidation of TASOR mRNA (PMID 32699268)
- [Air Pollutants results in increased abundance of [Acrolein co-treated with methacrylaldehyde co-treated with alpha-pinene co-treated with Ozone]] which results in increased oxidation of TASOR mRNA (PMID 32699268)
- [Acrolein co-treated with methacrylaldehyde co-treated with alpha-pinene co-treated with Ozone] results in increased oxidation of TATDN1 mRNA (PMID 32699268)
- [Air Pollutants results in increased abundance of [Acrolein co-treated with methacrylaldehyde co-treated with alpha-pinene co-treated with Ozone]] which results in increased oxidation of TATDN1 mRNA (PMID 32699268)
- [Acrolein co-treated with methacrylaldehyde co-treated with alpha-pinene co-treated with Ozone] results in increased oxidation of TATDN3 mRNA (PMID 32699268)
- [Air Pollutants results in increased abundance of [Acrolein co-treated with methacrylaldehyde co-treated with alpha-pinene co-treated with Ozone]] which results in increased oxidation of TATDN3 mRNA (PMID 32699268)
- [Acrolein co-treated with methacrylaldehyde co-treated with alpha-pinene co-treated with Ozone] results in increased oxidation of TBC1D1 mRNA (PMID 32699268)
- [Air Pollutants results in increased abundance of [Acrolein co-treated with methacrylaldehyde co-treated with alpha-pinene co-treated with Ozone]] which results in increased oxidation of TBC1D1 mRNA (PMID 32699268)
- [Acrolein co-treated with methacrylaldehyde co-treated with alpha-pinene co-treated with Ozone] results in decreased expression of and results in increased oxidation of TBC1D14 mRNA (PMID 32699268)
- [Air Pollutants results in increased abundance of [Acrolein co-treated with methacrylaldehyde co-treated with alpha-pinene co-treated with Ozone]] which results in decreased expression of and results in increased oxidation of TBC1D14 mRNA (PMID 32699268)
- [Acrolein co-treated with methacrylaldehyde co-treated with alpha-pinene co-treated with Ozone] results in increased oxidation of TBC1D15 mRNA (PMID 32699268)
- [Air Pollutants results in increased abundance of [Acrolein co-treated with methacrylaldehyde co-treated with alpha-pinene co-treated with Ozone]] which results in increased oxidation of TBC1D15 mRNA (PMID 32699268)
- [Acrolein co-treated with methacrylaldehyde co-treated with alpha-pinene co-treated with Ozone] results in increased oxidation of TBC1D16 mRNA (PMID 32699268)
- [Air Pollutants results in increased abundance of [Acrolein co-treated with methacrylaldehyde co-treated with alpha-pinene co-treated with Ozone]] which results in increased oxidation of TBC1D16 mRNA (PMID 32699268)
- [Acrolein co-treated with methacrylaldehyde co-treated with alpha-pinene co-treated with Ozone] results in increased oxidation of TBC1D23 mRNA (PMID 32699268)
- [Air Pollutants results in increased abundance of [Acrolein co-treated with methacrylaldehyde co-treated with alpha-pinene co-treated with Ozone]] which results in increased oxidation of TBC1D23 mRNA (PMID 32699268)
- [Acrolein co-treated with methacrylaldehyde co-treated with alpha-pinene co-treated with Ozone] results in increased oxidation of TBC1D5 mRNA (PMID 32699268)
- [Air Pollutants results in increased abundance of [Acrolein co-treated with methacrylaldehyde co-treated with alpha-pinene co-treated with Ozone]] which results in increased oxidation of TBC1D5 mRNA (PMID 32699268)
- [Acrolein co-treated with methacrylaldehyde co-treated with alpha-pinene co-treated with Ozone] results in increased oxidation of TBC1D9B mRNA (PMID 32699268)
- [Air Pollutants results in increased abundance of [Acrolein co-treated with methacrylaldehyde co-treated with alpha-pinene co-treated with Ozone]] which results in increased oxidation of TBC1D9B mRNA (PMID 32699268)
- [Acrolein co-treated with methacrylaldehyde co-treated with alpha-pinene co-treated with Ozone] results in increased expression of TBCD mRNA (PMID 32699268)
- [Air Pollutants results in increased abundance of [Acrolein co-treated with methacrylaldehyde co-treated with alpha-pinene co-treated with Ozone]] which results in increased expression of TBCD mRNA (PMID 32699268)
- [Acrolein co-treated with methacrylaldehyde co-treated with alpha-pinene co-treated with Ozone] results in increased oxidation of TBK1 mRNA (PMID 32699268)
- [Air Pollutants results in increased abundance of [Acrolein co-treated with methacrylaldehyde co-treated with alpha-pinene co-treated with Ozone]] which results in increased oxidation of TBK1 mRNA (PMID 32699268)
- [Acrolein co-treated with methacrylaldehyde co-treated with alpha-pinene co-treated with Ozone] results in increased oxidation of TBL3 mRNA (PMID 32699268)
- [Air Pollutants results in increased abundance of [Acrolein co-treated with methacrylaldehyde co-treated with alpha-pinene co-treated with Ozone]] which results in increased oxidation of TBL3 mRNA (PMID 32699268)
- [Acrolein co-treated with methacrylaldehyde co-treated with alpha-pinene co-treated with Ozone] results in decreased expression of TCEAL1 mRNA (PMID 32699268)
- [Air Pollutants results in increased abundance of [Acrolein co-treated with methacrylaldehyde co-treated with alpha-pinene co-treated with Ozone]] which results in decreased expression of TCEAL1 mRNA (PMID 32699268)
- [Acrolein co-treated with methacrylaldehyde co-treated with alpha-pinene co-treated with Ozone] results in increased oxidation of TCERG1 mRNA (PMID 32699268)
- [Air Pollutants results in increased abundance of [Acrolein co-treated with methacrylaldehyde co-treated with alpha-pinene co-treated with Ozone]] which results in increased oxidation of TCERG1 mRNA (PMID 32699268)
- [Acrolein co-treated with methacrylaldehyde co-treated with alpha-pinene co-treated with Ozone] results in increased expression of and results in increased oxidation of TCF12 mRNA (PMID 32699268)
- [Air Pollutants results in increased abundance of [Acrolein co-treated with methacrylaldehyde co-treated with alpha-pinene co-treated with Ozone]] which results in increased expression of and results in increased oxidation of TCF12 mRNA (PMID 32699268)
- [Acrolein co-treated with methacrylaldehyde co-treated with alpha-pinene co-treated with Ozone] results in increased oxidation of TCF19 mRNA (PMID 32699268)
- [Air Pollutants results in increased abundance of [Acrolein co-treated with methacrylaldehyde co-treated with alpha-pinene co-treated with Ozone]] which results in increased oxidation of TCF19 mRNA (PMID 32699268)
- [Acrolein co-treated with methacrylaldehyde co-treated with alpha-pinene co-treated with Ozone] results in increased oxidation of TCF25 mRNA (PMID 32699268)
- [Air Pollutants results in increased abundance of [Acrolein co-treated with methacrylaldehyde co-treated with alpha-pinene co-treated with Ozone]] which results in increased oxidation of TCF25 mRNA (PMID 32699268)
- [Acrolein co-treated with methacrylaldehyde co-treated with alpha-pinene co-treated with Ozone] affects the expression of TCF4 mRNA (PMID 32699268)
- [Air Pollutants results in increased abundance of [Acrolein co-treated with methacrylaldehyde co-treated with alpha-pinene co-treated with Ozone]] which affects the expression of TCF4 mRNA (PMID 32699268)
- [Acrolein co-treated with methacrylaldehyde co-treated with alpha-pinene co-treated with Ozone] results in increased expression of TCF7L2 mRNA (PMID 32699268)
- [Air Pollutants results in increased abundance of [Acrolein co-treated with methacrylaldehyde co-treated with alpha-pinene co-treated with Ozone]] which results in increased expression of TCF7L2 mRNA (PMID 32699268)
- [Acrolein co-treated with methacrylaldehyde co-treated with alpha-pinene co-treated with Ozone] results in increased oxidation of TCHP mRNA (PMID 32699268)
- [Air Pollutants results in increased abundance of [Acrolein co-treated with methacrylaldehyde co-treated with alpha-pinene co-treated with Ozone]] which results in increased oxidation of TCHP mRNA (PMID 32699268)
- [Acrolein co-treated with methacrylaldehyde co-treated with alpha-pinene co-treated with Ozone] results in increased oxidation of TCOF1 mRNA (PMID 32699268)
- [Air Pollutants results in increased abundance of [Acrolein co-treated with methacrylaldehyde co-treated with alpha-pinene co-treated with Ozone]] which results in increased oxidation of TCOF1 mRNA (PMID 32699268)
- [Acrolein co-treated with methacrylaldehyde co-treated with alpha-pinene co-treated with Ozone] results in increased oxidation of TCP1 mRNA (PMID 32699268)
- [Air Pollutants results in increased abundance of [Acrolein co-treated with methacrylaldehyde co-treated with alpha-pinene co-treated with Ozone]] which results in increased oxidation of TCP1 mRNA (PMID 32699268)
- [Acrolein co-treated with methacrylaldehyde co-treated with alpha-pinene co-treated with Ozone] results in increased expression of TCTN1 mRNA (PMID 32699268)
- [Air Pollutants results in increased abundance of [Acrolein co-treated with methacrylaldehyde co-treated with alpha-pinene co-treated with Ozone]] which results in increased expression of TCTN1 mRNA (PMID 32699268)
- [Acrolein co-treated with methacrylaldehyde co-treated with alpha-pinene co-treated with Ozone] results in increased oxidation of TCTN3 mRNA (PMID 32699268)
- [Air Pollutants results in increased abundance of [Acrolein co-treated with methacrylaldehyde co-treated with alpha-pinene co-treated with Ozone]] which results in increased oxidation of TCTN3 mRNA (PMID 32699268)
- [Acrolein co-treated with methacrylaldehyde co-treated with alpha-pinene co-treated with Ozone] results in increased oxidation of TDG mRNA (PMID 32699268)
- [Air Pollutants results in increased abundance of [Acrolein co-treated with methacrylaldehyde co-treated with alpha-pinene co-treated with Ozone]] which results in increased oxidation of TDG mRNA (PMID 32699268)
- [Acrolein co-treated with methacrylaldehyde co-treated with alpha-pinene co-treated with Ozone] results in increased oxidation of TDP1 mRNA (PMID 32699268)
- [Air Pollutants results in increased abundance of [Acrolein co-treated with methacrylaldehyde co-treated with alpha-pinene co-treated with Ozone]] which results in increased oxidation of TDP1 mRNA (PMID 32699268)
- [Acrolein co-treated with methacrylaldehyde co-treated with alpha-pinene co-treated with Ozone] results in increased oxidation of TEAD4 mRNA (PMID 32699268)
- [Air Pollutants results in increased abundance of [Acrolein co-treated with methacrylaldehyde co-treated with alpha-pinene co-treated with Ozone]] which results in increased oxidation of TEAD4 mRNA (PMID 32699268)
- [Acrolein co-treated with methacrylaldehyde co-treated with alpha-pinene co-treated with Ozone] results in increased oxidation of TEDC1 mRNA (PMID 32699268)
- [Air Pollutants results in increased abundance of [Acrolein co-treated with methacrylaldehyde co-treated with alpha-pinene co-treated with Ozone]] which results in increased oxidation of TEDC1 mRNA (PMID 32699268)
- [Acrolein co-treated with methacrylaldehyde co-treated with alpha-pinene co-treated with Ozone] results in increased oxidation of TEDC2 mRNA (PMID 32699268)
- [Air Pollutants results in increased abundance of [Acrolein co-treated with methacrylaldehyde co-treated with alpha-pinene co-treated with Ozone]] which results in increased oxidation of TEDC2 mRNA (PMID 32699268)
- [Acrolein co-treated with methacrylaldehyde co-treated with alpha-pinene co-treated with Ozone] results in decreased expression of TENT5A mRNA (PMID 32699268)
